Reaction catalysed:
- dTDP-beta-L-rhodosamine + aklavinone = aclacinomycin T + dTDP + 2 H(+)
Rhea reactions: dTDP-beta-L-rhodosamine + aklavinone = aclacinomycin T + dTDP + 2 H(+) (RHEA:41564)

Swiss-Prot proteins (1 in 1 organisms):
- Streptomyces galilaeus: aknS (Q9L4U6)

This is EC 2.4.1.326, aklavinone 7-L-rhodosaminyltransferase.
Class: Transferases (EC 2.-.-.-) > Glycosyltransferases (EC 2.4.-.-) > Hexosyltransferases (EC 2.4.1.-)
Comments:
- Isolated from the bacterium Streptomyces galilaeus.
- Forms a complex with its accessory protein AknT, and has very low activity in its absence.
- The enzyme can also use dTDP-2-deoxy-beta-L-fucose.
- Involved in the biosynthesis of other aclacinomycins.
